OptFlux repository model iOD907: D-Arginine and D-ornithine metabolism
Organism: Kluyveromyces lactis NRRL Y-1140
2 reactions and 3 genes.

1. R02457 C3 (D-Ornithine+H2O+Oxygen=>5-Amino-2-oxopentanoicacid+NH3+Hydrogenperoxide), EC 1.4.3.3
   C00001 H2O + C00007 Oxygen + C00515 D-Ornithine -> C00027_Hydrogen peroxide_H2O2 + C01110_5-Amino-2-oxopentanoic acid_C5H9NO3 + C00014 NH3  (cytoplasmic)
   Genes: DAO1A_KLULA_KLLA0A02475g or DAO1B_KLULA_KLLA0D07568g or DAO1C_KLULA_KLLA0A08492g

2. R02923 C3 (D-Arginine+H2O+Oxygen=>5-Guanidino-2-oxopentanoate+NH3+Hydrogenperoxide), EC 1.4.3.3
   C00001 H2O + C00007 Oxygen + C00792 D-Arginine -> C00027_Hydrogen peroxide_H2O2 + C00014 NH3 + C03771 5-Guanidino-2-oxopentanoate  (cytoplasmic)
   Genes: DAO1A_KLULA_KLLA0A02475g or DAO1B_KLULA_KLLA0D07568g or DAO1C_KLULA_KLLA0A08492g